MNXR136759: Nitrous-oxide:(acceptor) oxidoreductase (NO-forming)

Reaction: 2 nitric oxide + hydroquinone = nitrous oxide + 1,4-benzoquinone + H2O
Mass and charge balanced.
Compounds:
- nitric oxide (MNXM1107902; chebi:16480), NO, charge 0, SMILES [N]=O
- hydroquinone (MNXM376; chebi:17594), C6H6O2, charge 0, SMILES OC1=CC=C(O)C=C1
- nitrous oxide (MNXM738430; chebi:17045), N2O, charge 0, SMILES N#[N+][O-]
- 1,4-benzoquinone (MNXM740100; chebi:16509), C6H4O2, charge 0, SMILES O=C1C=CC(=O)C=C1
- H2O (WATER; mnx:WATER), H2O, charge 0, SMILES [H]O[H]
EC numbers: 1.7.99.7 (Transferred entry: 1.7.2.5)

The same reaction in each source database:
- ModelSEED rxn11932 (Nitrous-oxide:(acceptor) oxidoreductase (NO-forming)): Quinol + 2 NO = H2O + Chinone + Nitrous oxide
